Organism: Chloroflexus aggregans (strain MD-66 / DSM 9485)

Sub-pathway: L-glutamate 5-semialdehyde from L-glutamate
Step 2 of 2: Gamma-glutamyl phosphate reductase, gene proA (Cagg_3350), UniProt B8G8E0, EC 1.2.1.41
  L-glutamate 5-semialdehyde + phosphate + NADP(+) = L-glutamyl 5-phosphate + NADPH + H(+) [RHEA:19541]
  Location: Cytoplasm
  Function: Catalyzes the NADPH-dependent reduction of L-glutamate 5-phosphate into L-glutamate 5-semialdehyde and phosphate. The product spontaneously undergoes cyclization to form 1-pyrroline-5-carboxylate.
  Evidence for the pathway: by sequence model

Pathway: L-proline biosynthesis (amino-acid biosynthesis) in Chloroflexus aggregans (strain MD-66 / DSM 9485).
